Organism: Mycobacterium tuberculosis H37Rv
Source: Abasy Atlas

Targets (13):
- Rv2622, methyltransferase: weak evidence
- vapC14, ribonuclease VapC14: weak evidence
- Rv2023A, pseudo: weak evidence
- Rv3747, hypothetical protein: weak evidence
- mmr, multidrug resistance protein Mmr: weak evidence
- Rv2621c, transcriptional regulator: weak evidence
- PE34, PE family protein PE34: weak evidence
- csoR, copper-sensing transcriptional repressor CsoR: weak evidence
- Rv0966c, hypothetical protein: weak evidence
- lat, L-lysine-epsilon aminotransferase: weak evidence
- Rv1954A: weak evidence
- Rv1954c, hypothetical protein: weak evidence
- Rv1460, transcriptional regulator: weak evidence

Regulon: pimA regulon
Regulator gene: alpha-(1-2)-phosphatidylinositol mannosyltransferase
